MNXR169917: reaction in the MetaNetX namespace

Reaction: thymine (MNXM1369302) + 2-deoxy-D-ribose 5-phosphate (MNXM732594) = dTMP (MNXM257) + H2O (WATER)
Mass and charge balanced.
Compounds:
- thymine (MNXM1369302; chebi:17821), C5H6N2O2, charge 0, SMILES CC1=CNC(=O)NC1=O
- 2-deoxy-D-ribose 5-phosphate (MNXM732594; chebi:62877), C5H9O7P, charge -2, SMILES O=P([O-])([O-])OC[C@H]1OC(O)C[C@@H]1O
- dTMP (MNXM257; chebi:63528), C10H13N2O8P, charge -2, SMILES CC1=CN([C@H]2C[C@H](O)[C@@H](COP(=O)([O-])[O-])O2)C(=O)NC1=O
- H2O (WATER; mnx:WATER), H2O, charge 0, SMILES [H]O[H]

The same reaction in each source database:
- Rhea 52712: dTMP + H2O = 2-deoxy-D-ribose 5-phosphate + thymine
